Organism: Janthinobacterium sp. (strain Marseille) (Minibacterium massiliensis)

Sub-pathway: L-serine from 3-phospho-D-glycerate
Step 2 of 3: Phosphoserine aminotransferase, gene serC (mma_2674), UniProt A6T1G7, EC 2.6.1.52
  O-phospho-L-serine + 2-oxoglutarate = 3-phosphooxypyruvate + L-glutamate [RHEA:14329]
  4-(phosphooxy)-L-threonine + 2-oxoglutarate = (R)-3-hydroxy-2-oxo-4-phosphooxybutanoate + L-glutamate [RHEA:16573]
  Cofactors: pyridoxal 5'-phosphate
  Location: Cytoplasm
  Evidence for the pathway: by sequence model

Pathway: L-serine biosynthesis (amino-acid biosynthesis) in Janthinobacterium sp. (strain Marseille) (Minibacterium massiliensis).
